Pathogenesis of Tuberculous Meningitis
The Pathogenesis of Tuberculous Meningitis. Angharad Grace Davis, et al. J Leukoc Biol. ;105(2):267-280. PMC6355360, F2

M.tb infection activates the inflammatory response resulting in pro-inflammatory cytokines secretion. Along with M.tb, these cytokines can trigger the kynurenine pathway by stimulating IDO. Once the pathway is activated, astrocytes and microglia respectively produce kynurenic acid and quinolinic acid, the latter is neurotoxic. Thus, an imbalance in the synthesis of these two products may result in neurotoxicity. Vitamin D, cofactor of TPH, promotes serotonin production and neurotransmission. Alone or when bound with one of its receptor, VDR, vitamin D attenuates the inflammatory response. M.tb: Mycobacterium tuberculosis; IDO: indoleamine 2, 3-dioxygenase; TPH: tryptophan hydrolase; KAT: kynurenine aminotransferase; KMO: kynurenine-3-monooxygenase; 3-HAO: 3-hydroxyanthranilic acid dioxygenase; NMDA: N-methyl-d-aspartate; VDR: vitamin D receptor. Blue: neuroprotection; red: neurotoxicity; green: influential factors.

Candidate Homo sapiens genes, from OCR of the figure and alias matching: IL6, TPH1, IDO1, TSTD1, KMO
